staurosporine aglycone
Mus musculus, Comparative Toxicogenomics Database, MeSH C049985

Interactions in context:
- staurosporine aglycone inhibits the reaction [BDNF protein promotes the reaction [NTRK2 protein binds to AP2M1 protein]] (PMID 31631060)
- staurosporine aglycone inhibits the reaction [BDNF protein results in decreased activity of HU 211] (PMID 20554863)
- staurosporine aglycone inhibits the reaction [[Nicotine co-treated with Quartz] results in increased expression of CDH2 protein] (PMID 36868510)
- staurosporine aglycone inhibits the reaction [ginsenoside Rd results in increased expression of CDKN1A mRNA] (PMID 24599032)
- staurosporine aglycone inhibits the reaction [ginsenoside Rd results in increased expression of CHAT mRNA] (PMID 24599032)
- staurosporine aglycone inhibits the reaction [ginsenoside Rd results in increased expression of CHAT protein] (PMID 24599032)
- staurosporine aglycone inhibits the reaction [ginsenoside Re results in increased expression of CHAT mRNA] (PMID 24599032)
- staurosporine aglycone inhibits the reaction [ginsenoside Re results in increased expression of CHAT protein] (PMID 24599032)
- staurosporine aglycone inhibits the reaction [[shogaol co-treated with Hydrogen Peroxide] results in increased expression of CHAT protein] (PMID 22381256)
- [staurosporine aglycone binds to and results in decreased activity of NTRK2 protein] inhibits the reaction [[Plant Extracts co-treated with Terpenes co-treated with ginsenoside Rg3] results in decreased susceptibility to Chlorodiphenyl (54% Chlorine)] (PMID 24394491)
- [staurosporine aglycone binds to and results in decreased activity of NTRK2 protein] results in decreased susceptibility to [Plant Extracts co-treated with Terpenes co-treated with ginsenoside Rg3] (PMID 24394491)
- staurosporine aglycone inhibits the reaction [6,7-dihydroxyflavone results in increased phosphorylation of NTRK2 protein] (PMID 20133810)
- staurosporine aglycone inhibits the reaction [[Nicotine co-treated with Quartz] results in increased expression of NTRK2 protein] (PMID 36868510)
- staurosporine aglycone inhibits the reaction [Zinc results in increased expression of PLAT mRNA] (PMID 21615740)
- staurosporine aglycone inhibits the reaction [Zinc results in increased expression of PLAT protein] (PMID 21615740)
- staurosporine aglycone inhibits the reaction [Zinc results in increased expression of PLG mRNA] (PMID 21615740)
- staurosporine aglycone inhibits the reaction [Zinc results in increased expression of PLG protein] (PMID 21615740)
- staurosporine aglycone inhibits the reaction [[shogaol co-treated with Hydrogen Peroxide] results in increased expression of SLC5A7 protein] (PMID 22381256)
- staurosporine aglycone inhibits the reaction [[Nicotine co-treated with Quartz] results in increased phosphorylation of STAT3 protein] (PMID 36868510)
- staurosporine aglycone inhibits the reaction [[Nicotine co-treated with Quartz] results in increased expression of TWIST1 protein] (PMID 36868510)
- staurosporine aglycone inhibits the reaction [[Nicotine co-treated with Quartz] results in increased expression of VIM protein] (PMID 36868510)

Effects on cell and tissue processes:
- staurosporine aglycone inhibits the reaction [BDNF protein inhibits the reaction [Carbachol affects chemical synaptic transmission, postsynaptic]], in CA1 Region, Hippocampal (PMID 30334291)
- staurosporine aglycone affects the reaction [cupric chloride affects entrainment of circadian clock], in Brain, Neurons (PMID 24161278)
- staurosporine aglycone inhibits the reaction [tetrathiomolybdate affects entrainment of circadian clock], in Brain, Neurons (PMID 24161278)
- staurosporine aglycone results in increased positive regulation of cell death, in Mammary Glands, Animal, Cells, Cultured (PMID 25330770)
- staurosporine aglycone inhibits the reaction [BDNF results in increased positive regulation of cell migration], in Lung, Epithelial Cells, Cell Line (PMID 36868510)
- staurosporine aglycone inhibits the reaction [BDNF results in increased positive regulation of epithelial to mesenchymal transition], in Lung, Epithelial Cells, Cell Line (PMID 36868510)
- [staurosporine aglycone binds to and results in decreased activity of NTRK2 protein] inhibits the reaction [Methylphenidate inhibits the reaction [Chlorodiphenyl (54% Chlorine) affects response to oxidative stress]], in Prefrontal Cortex (PMID 24394491)
- [staurosporine aglycone binds to and results in decreased activity of NTRK2 protein] inhibits the reaction [[Plant Extracts co-treated with Terpenes co-treated with ginsenoside Rg3] inhibits the reaction [Chlorodiphenyl (54% Chlorine) affects response to oxidative stress]], in Prefrontal Cortex (PMID 24394491)
